# Phosphoglycerate kinase 1 (Aldose 1-epimerase, Solyc02g087800.2, UniProt K4BBT6)

Organism: not recorded

## Reactions catalysed
Glyceric acid 1,3-biphosphate + Adenosine diphosphate => 3-Phosphoglyceric acid + Adenosine triphosphate

## Function
Converts alpha-aldose to the beta-anomer.